EC 4.2.1.84: nitrile hydratase (BRENDA) (part 6 of 13)
Reaction: an aliphatic amide = A nitrile + H2O

Inhibitors (-) (continued):
- Acrylamide (mutant enzyme S122C shows higher tolerance under increasing acrylamide levels than recombinant NHase with modified start codon only); Nocardia sp. [Yu 2006]
- Acrylamide (when the concentration of acrylamide is higher than 150 g/l, the activity of the immersed-NHase in free resting cells is significantly reduced, when the concentration is higher than 250 g/l, the deactivation is more serious and the half-life of the NHase is less than 120 min); Rhodococcus sp. [Sun 2009]
- acrylonitrile; Comamonas testosteroni [Sari 2007]
- acrylonitrile (above > 40 g/l); Rhodococcus sp. [Wang 2007a]
- Adipamic acid; Brevibacterium sp. [Moreau 1993]
- adipamide; Brevibacterium sp. [Moreau 1993]
- adipic acid; Brevibacterium sp. [Moreau 1993]
- adipic acid (not inhibitory); Brevibacterium sp. [Kopf 1996]
- Ag+; Corynebacterium nitrilophilus [Amarant 1989]
- Ag+ (0.01-1 mM AgNO3); Rhodococcus rhodochrous, Pseudomonas chlororaphis [Nagasawa 1991, Nagasawa 1987b]
- Ag+ (complete inhibition at 1 mM of AgNO3); Arthrobacter sp. [Asano 1982]
- Ag+ (strong inhibition); Corynebacterium pseudodiphtheriticum [Li 1992]
- Ag2SO3 (complete inhibition at 1 mM); Mesorhizobium sp. [Feng 2008]
- Ag2SO4 (total inhibition at 1 mM, L-NHase); Rhodococcus rhodochrous [Wieser 1998]
- AgNO3 (1 mM, complete inhibition of the enzyme); Rhodococcus sp. [Song 2007b]
- AgNO3 (complete inhibition at 1 mM); Rhodococcus rhodochrous [Prasad 2009]
- ammonium persulfate (1 mM, relative activity: 0.3%); Rhodococcus sp. [Song 2007b]
- ammonium persulfate (4.5% inhibition at 1 mM); Rhodococcus rhodochrous [Prasad 2009]
- ammonium persulfate (52% reduced activity at 1 mM); Rhodococcus erythropolis [Choi 2008]
- BaCl2 (weak inhibition); Arthrobacter sp. [Asano 1982]
- benzoic acid (competitive inhibitor; competitive inhibitor); Pseudonocardia thermophila [Miyanaga 2004]
- Butyric acid; Comamonas testosteroni [Sari 2007]
- Ca2+; Rhodococcus sp. [Kaakeh 1991]
- Ca2+ (10% inhibition at 1 mM); Rhodococcus rhodochrous [Prasad 2009]
- Ca2+ (weak); Brevibacterium sp. [Moreau 1993]
- Cd2+ (8% inhibition at 1 mM); Rhodococcus rhodochrous [Prasad 2009]
- CO (inhibition of NilCo, reversible by photoactivation, no inhibition of NilFe); Comamonas testosteroni [Sari 2007]
- Co2+ (2% inhibition at 1 mM); Rhodococcus rhodochrous [Prasad 2009]
- cobalt chloride (20% reduced activity at 1 mM); Rhodococcus erythropolis [Choi 2008]
- copper sulfate (95% reduced activity at 1 mM); Rhodococcus erythropolis [Choi 2008]
- Cu2+; Corynebacterium nitrilophilus, Rhodococcus sp. [Amarant 1989, Kaakeh 1991]
- Cu2+ (0.1 mM, 14.8% inhibition); Sinorhizobium meliloti [Sun 2016b]
- Cu2+ (1 mM CuCl2); Corynebacterium sp. [Tani 1989]
- Cu2+ (1-5 mM CuSO4); Rhodococcus sp., Pseudomonas chlororaphis [Hjort 1990, Nagasawa 1987b]
- Cu2+ (7% inhibition at 1 mM); Rhodococcus rhodochrous [Prasad 2009]
- Cu2+ (85% inhibition at 10 mM); Brevibacterium sp. [Moreau 1993]
- Cu2+ (strong inhibition); Corynebacterium pseudodiphtheriticum [Li 1992]
- CuCl2 (1 mM, relative activity: 4.8%); Rhodococcus sp. [Song 2007b]
- CuCl2 (1 mM, strong inhibition of EDTA-dialysed enzyme, 19% remaining activity); Rhodococcus sp. [Okamoto 2007]
- CuSO4 (62% inhibition at 10 mM, 35% inhibition at 1 mM); Mesorhizobium sp. [Feng 2008]
- Cyanovaleramide; Brevibacterium sp. [Moreau 1993]
- Cyanovaleric acid; Brevibacterium sp. [Moreau 1993]
- cysteamine (1 mM); Pseudomonas chlororaphis [Nagasawa 1987b]
- cysteamine (1 mM, 20 min at 15ºC); Brevibacterium sp. [Nagasawa 1987a]
- diethyldithiocarbamate (0.1 mM); Rhodococcus rhodochrous [Nagasawa 1991]
- diisopropylfluorophosphate (0.05 mM, 100% inhibition); Brevibacterium sp. [Moreau 1993]
- Disodium 4,5-dihydroxy-m-benzene disulfonate (0.1-5 mM); Pseudomonas chlororaphis [Nagasawa 1987b]
- dithiothreitol (18% reduced activity at 1 mM); Rhodococcus erythropolis [Choi 2008]
- EDTA (1 mM, relative activity: 96.2%); Rhodococcus sp. [Song 2007b]
- EDTA (12.1% inhibition at 1 mM); Rhodococcus rhodochrous [Prasad 2009]
- EDTA (15% reduced activity at 1 mM); Rhodococcus erythropolis [Choi 2008]
- EDTA (64% inhibition at 10 mM, 22% inhibition at 1 mM); Mesorhizobium sp. [Feng 2008]
- EDTA (strong inhibition); Corynebacterium pseudodiphtheriticum [Li 1992]
- EDTA (weak); Rhodococcus sp. [Hjort 1990]
- ethanol (2% (v/v), 68.6% inhibition); Sinorhizobium meliloti [Sun 2016b]
- ethanolamine (markedly lower activity); Rhodococcus sp. [Okamoto 2007]
- ethyl acetate (2% (v/v), 76% inhibition); Sinorhizobium meliloti [Sun 2016b]
- Fe2+ (0.1 mM, 8% inhibition); Sinorhizobium meliloti [Sun 2016b]
- Fe2+ (1 mM, inhibition of EDTA-dialysed enzyme, 38% remaining activity); Rhodococcus sp. [Okamoto 2007]
- Fe2+ (22% inhibition at 10 mM, 11% inhibition at 1 mM); Mesorhizobium sp. [Feng 2008]
- Fe2+ (5% inhibition at 1 mM); Rhodococcus rhodochrous [Prasad 2009]
- FeCl3 (1 mM); Corynebacterium sp. [Tani 1989]
- FeCl3 (1-5 mM); Pseudomonas chlororaphis [Nagasawa 1987b]
- Ferrous sulfate (54% reduced activity at 1 mM); Rhodococcus erythropolis [Choi 2008]
- FeSO4 (1 mM); Corynebacterium sp. [Tani 1989]
- FeSO4 (1-5 mM, weak inhibition); Pseudomonas chlororaphis [Nagasawa 1987b]
- Glutaraldehyde (0.05 mM, 58% inhibition); Brevibacterium sp. [Moreau 1993]
- glutaronitrile; Arthrobacter sp. [Asano 1982]
- H2O2 (0.1 mM); Pseudomonas chlororaphis [Nagasawa 1987b]
- H2O2 (1 mM, no effect on L-NHase activity); Rhodococcus rhodochrous [Wieser 1998]
- H2O2 (89% inhibition at 10 mM, 29% inhibition at 1 mM); Mesorhizobium sp. [Feng 2008]
- hexanoic acid (IC50 of 2 mM); Brevibacterium sp. [Kopf 1996]
- Hg+ (89.3% inhibition at 1 mM); Rhodococcus rhodochrous [Prasad 2009]
- Hg+ (Hg2Cl2, 1 mM, total inhibition, L-NHase); Rhodococcus rhodochrous [Wieser 1998]
- Hg2+; Corynebacterium nitrilophilus, Rhodococcus sp. [Amarant 1989, Kaakeh 1991]
- Hg2+ (10 mM, 90% inhibition); Brevibacterium sp. [Moreau 1993]
- Hg2+ (HgCl2, 0.01-1 mM); Corynebacterium sp., Rhodococcus rhodochrous, Pseudomonas chlororaphis [Tani 1989, Nagasawa 1991, Nagasawa 1987b]
- Hg2+ (complete inactivation at 0.05 mM Hg2+; HgCl2, 0.01-1 mM); Rhodococcus sp. [Hjort 1990]
- Hg2+ (complete inhibition at 0.01 mM Hg2+); Arthrobacter sp. [Asano 1982]
- Hg2+ (strong inhibition); Corynebacterium pseudodiphtheriticum [Li 1992]
- hydrazine (1 mM); Corynebacterium sp. [Tani 1989]
- hydrogen peroxide (1 mM, relative activity: 0%); Rhodococcus sp. [Song 2007b]
- hydrogen peroxide (97% reduced activity at 1 mM); Rhodococcus erythropolis [Choi 2008]
- hydroxylamine (1 mM); Rhodococcus rhodochrous, Pseudomonas chlororaphis [Nagasawa 1991, Nagasawa 1987b]
- hydroxylamine (1 mM, 20 min at 15ºC); Brevibacterium sp. [Nagasawa 1987a]
- hydroxylamine (62.6% inhibition at 1 mM); Rhodococcus rhodochrous [Prasad 2009]
- hydroxylamine (90.6% inhibition); Agrobacterium tumefaciens [Kobayashi 1996]
- iodoacetamide (1 mM, relative activity: 68.6%); Rhodococcus sp. [Song 2007b]
- iodoacetamide (22% reduced activity at 1 mM); Rhodococcus erythropolis [Choi 2008]
- iodoacetic acid; Arthrobacter sp., Rhodococcus sp., Corynebacterium pseudodiphtheriticum [Asano 1982, Hjort 1990, Li 1992, Kaakeh 1991]
- iodoacetic acid (1 mM, relative activity: 93.0%); Rhodococcus sp. [Song 2007b]
- iodoacetic acid (65% inhibition at 1 mM); Rhodococcus rhodochrous [Prasad 2009]
- iodoacetic acid (at 0.05 mM, 27% inhibition); Brevibacterium sp. [Moreau 1993]
- isoamyl alcohol (2% (v/v), 29.9% inhibition); Sinorhizobium meliloti [Sun 2016b]
- Isobutyronitrile; Arthrobacter sp., Brevibacterium sp. [Asano 1982, Nagasawa 1986]
- Isopropanol (2% (v/v), 35.7% inhibition); Sinorhizobium meliloti [Sun 2016b]
- KCN; Comamonas testosteroni [Sari 2007]
- KCN (0.01 mM); Rhodococcus rhodochrous [Nagasawa 1991]
- KCN (complete inhibition at 0.1 mM, competitive with acetonitrile as substrate); Arthrobacter sp. [Asano 1982]
- KCN (weak inhibition at 1 mM); Corynebacterium sp. [Tani 1989]
- L-ascorbic acid (54.6% inhibition at 1 mM); Rhodococcus rhodochrous [Prasad 2009]
- LiCl (1 mM, relative activity: 97.3%); Rhodococcus sp. [Song 2007b]
- Mercury chloride (89% reduced activity at 1 mM); Rhodococcus erythropolis [Choi 2008]
- methanol (2% (v/v), 19.2% inhibition); Sinorhizobium meliloti [Sun 2016b]
- Mg2+ (4% inhibition at 1 mM); Rhodococcus rhodochrous [Prasad 2009]
- Mg2+ (59% inhibition at 10 mM, 16% inhibition at 1 mM); Mesorhizobium sp. [Feng 2008]
- MgCl2 (1 mM, relative activity: 73.7%); Rhodococcus sp. [Song 2007b]
- Mn2+; Brevibacterium sp. [Moreau 1993]
- Mn2+ (8% inhibition at 1 mM); Rhodococcus rhodochrous [Prasad 2009]
- Mn2+ (MnCl2, 1 mM); Corynebacterium sp. [Tani 1989]
- N,N-Dimethylacetamide; Brevibacterium sp. [Moreau 1993]
- N-bromosuccinimide; Rhodococcus sp. [Kaakeh 1991]
- N-bromosuccinimide (1 mM, relative activity: 0.2%); Rhodococcus sp. [Song 2007b]
- N-bromosuccinimide (100% inhibition at 0.005 mM); Brevibacterium sp. [Moreau 1993]
- n-butyric acid; Rhodococcus sp. [Takarada 2006]
- n-butyric acid (competitive inhibitor); Rhodococcus erythropolis [Yamanaka 2010]
- n-butyric acid (competitive inhibitor, the hydroxyl group of enzyme residue betaTyr68 forms hydrogen bonds with both n-butyric acid and residue alphaSer112, which is located in the active center. Butyric acid acts as a stabilizer of Fe-type NHase, Co-type NHase is more stable; competitive inhibitor, the hydroxyl group of enzyme residue betaTyr68 forms hydrogen bonds with both n-butyric acid and residue alphaSer112, which is located in the active center. Butyric acid acts as a stabilizer of Fe-type NHase, Co-type NHase is more stable); Pseudonocardia thermophila [Miyanaga 2004]
- n-butyric acid (competitive inhibitor. Complete inhibition beyond 40 mM. IC50 of 4 mM at pH 7.2 in Hepes buffer 100 mM, IC50 of 8 mM at pH 7.2 in sodium phosphate buffer 100 mM, IC50 of 0.8 mM at pH 6.2 in sodium phosphate buffer 100 mM, IC50 of 12 mM at pH 8.2 in sodium phosphate buffer 100 mM); Brevibacterium sp. [Kopf 1996]
- Na2S2O4 (1 mM); Rhodococcus rhodochrous [Nagasawa 1991]
- NaCN (non-competitive inhibition); Corynebacterium pseudodiphtheriticum [Li 1992]
- NaN3; Corynebacterium pseudodiphtheriticum [Li 1992]
- NaN3 (1 mM); Pseudomonas chlororaphis [Nagasawa 1987b]
- NaNO2 (NilFe is unaffected by NaNO2); Comamonas testosteroni [Sari 2007]
- NEM (68% inhibition at 0.05 mM); Brevibacterium sp. [Moreau 1993]
- NiCl2 (1 mM); Corynebacterium sp. [Tani 1989]
- nicotinamide (0.5 M, sharp decrease in activity, low-molecular weight nitrile hydratase; 1.5 M, 40% decrease of activity, high-molecular weight nitrile hydratase); Rhodococcus rhodochrous [Lan 2017]
- NO (Substantial structural changes upon NO ligand binding to the iron center, indicating that some mechanical signals are sent upon NO photodissociation, determination NO diffusion paths in NHase, overview); Rhodococcus sp. [Kubiak 2008]
- NO (inhibition of NilCo and NilFe, reversible by photoactivation with 150 W white light); Comamonas testosteroni [Sari 2007]
- NO (reversible inhibition, for recombinant enzyme); Rhodococcus sp. [Nojiri 1999]
- p-chloromercuribenzoate (0.1 mM); Pseudomonas chlororaphis [Nagasawa 1987b]
- p-chloromercuribenzoate (1 mM); Corynebacterium sp. [Tani 1989]
- p-chloromercuribenzoate (strong inhibition at 1 mM); Arthrobacter sp. [Asano 1982]
- Pb2+ (94.5% inhibition at 1 mM); Rhodococcus rhodochrous [Prasad 2009]
- PbCl2 (1 mM); Pseudomonas chlororaphis [Nagasawa 1987b]
- Penicillamine (1 mM, 20 min at 15ºC; L- and D-isomer); Brevibacterium sp. [Nagasawa 1987a]
- Penicillamine (1 mM; L- and D-isomer); Pseudomonas chlororaphis [Nagasawa 1987b]
- phenyl hydrazine (68% inhibition at 1 mM); Rhodococcus rhodochrous [Prasad 2009]
- phenylboronic acid (competitive inhibitor, binds to the enzyme active site; competitive inhibitor, binds to the enzyme active site); Pseudonocardia thermophila [Martinez 2014]
- phenylhydrazine (1 mM); Corynebacterium sp., Rhodococcus rhodochrous, Pseudomonas chlororaphis [Tani 1989, Nagasawa 1991, Nagasawa 1987b]
- phenylhydrazine (1 mM, 20 min at 15ºC, irreversible); Brevibacterium sp. [Nagasawa 1987a]
- phenylhydrazine (100% inhibition); Agrobacterium tumefaciens [Kobayashi 1996]
- phenylmercuric acetate (strong inhibition); Corynebacterium pseudodiphtheriticum [Li 1992]
- PMSF (83% reduced activity at 1 mM); Rhodococcus erythropolis [Choi 2008]
- propioamide (10 mM, product inhibition, reduction of acrylonitrile degrading activity from 1.2 micromol/min/mg to 0.91 micromol/min/mg); Rhodococcus sp. [Okamoto 2007]
- Propionamide (weak inactivation); Rhodococcus sp. [Hjort 1990]
- propionic acid (competitive inhibitor; competitive inhibitor); Pseudonocardia thermophila [Miyanaga 2004]
- Semicarbazide (1 mM); Pseudomonas chlororaphis [Nagasawa 1987b]
- Semicarbazide (1 mM, 20 min at 15ºC); Brevibacterium sp. [Nagasawa 1987a]
- Semicarbazide (1 mM, weak inhibition); Rhodococcus rhodochrous [Nagasawa 1991]
- Silver nitrate (82% reduced activity at 1 mM); Rhodococcus erythropolis [Choi 2008]
- Sodium azide (1 mM, relative activity: 61.3%); Rhodococcus sp. [Song 2007b]
- Sodium azide (26.6% inhibition at 1 mM); Rhodococcus rhodochrous [Prasad 2009]
- Sodium azide (74% inhibition at 10 mM, 22% inhibition at 1 mM); Mesorhizobium sp. [Feng 2008]
- sulfhydryl reagents; Arthrobacter sp. [Asano 1982]
- sulfhydryl reagents (1 mM); Corynebacterium sp. [Tani 1989]
- tert-butylisonitrile (substrate inhibition, a Dixon plot shows the reciprocal values of the rate of methacrylonitrile hydration as a function of tert-butylisonitrile concentration, overview); Rhodococcus sp. [Taniguchi 2008]
- tertiary-butyl isonitrile (NilFe is unaffected by tertiary-butyl isonitrile); Comamonas testosteroni [Sari 2007]
- the enzyme shows a high tolerance against acrylamide; the enzyme shows a high tolerance against acrylamide; Pseudonocardia thermophila [Miyanaga 2001]
- Thioacetamide; Brevibacterium sp. [Moreau 1993]
- thiocyanate (weak); Rhodococcus sp. [Hjort 1990]
- Urea (13.9% inhibition at 1 mM); Rhodococcus rhodochrous [Prasad 2009]
- Valeric acid (IC50 of 0.5 mM); Brevibacterium sp. [Kopf 1996]
- zinc chloride (56% reduced activity at 1 mM); Rhodococcus erythropolis [Choi 2008]
- Zn2+ (0.1 mM, 8% inhibition); Sinorhizobium meliloti [Sun 2016b]
- Zn2+ (1 mM, inhibition of EDTA-dialysed enzyme, 56% remaining activity); Rhodococcus sp. [Okamoto 2007]
- Zn2+ (71% inhibition at 10 mM, 54% inhibition at 1 mM); Mesorhizobium sp. [Feng 2008]
- Zn2+ (ZnCl2, 1 mM); Corynebacterium sp. [Tani 1989]
- Zn2+ (weak; ZnCl2, 1 mM); Rhodococcus sp. [Hjort 1990]
- ZnCl2 (1 mM, relative activity: 77.6%); Rhodococcus sp. [Song 2007b]
- ZnSO4 (1 mM, relative activity: 99.5%); Rhodococcus sp. [Song 2007b]

Ki:
- the wild-type enzyme shows significantly lower Ki values for aromatic inhibitors than for aliphatic ones; Pseudonocardia thermophila [Miyanaga 2004]
- 0.00000004 mM for phenylboronic acid (pH 7.5, 25°C); Pseudonocardia thermophila [Martinez 2014]
- 0.0005 mM for 1-butaneboronic acid (pH 7.5, 25°C); Pseudonocardia thermophila [Martinez 2014]
- 0.002 mM for 7-Chloro-4-nitrobenzo-2-oxa-1,3-diazole (+/- 0.0005, NilFe); Comamonas testosteroni [Sari 2007]
- 0.002 mM for 7-Chloro-4-nitrobenzo-2-oxa-1,3-diazole (+/- 0.0008, NilCo); Comamonas testosteroni [Sari 2007]
- 0.0025 mM for KCN (+/- 0.001, NilCo); Comamonas testosteroni [Sari 2007]
- 0.003 mM for KCN (+/- 0.0015, NilFe); Comamonas testosteroni [Sari 2007]
- 0.003 mM for NaNO2 (+/- 0.0005, NilCo); Comamonas testosteroni [Sari 2007]
- 0.004 mM for tertiary-butyl isonitrile (+/- 0.001, NilCo); Comamonas testosteroni [Sari 2007]
- 0.005 mM for acrylonitrile (+/- 0.0005, NilCo); Comamonas testosteroni [Sari 2007]
- 0.0054 mM for Isobutyronitrile (pH 7, 20ºC, competitive inhibitor); Brevibacterium sp. [Nagasawa 1986]
- 0.007 mM for acrylonitrile (+/- 0.001, NilFe); Comamonas testosteroni [Sari 2007]
- 0.015 mM for KCN (pH 7, 30°C); Arthrobacter sp. [Asano 1982]
- 0.033 mM for benzoic acid (pH 7.6, 25°C, recombinant wild-type enzyme); Pseudonocardia thermophila [Miyanaga 2004]
- 0.13 mM for NaCN (pH 7.5, 25°C, non-competitive with acrylonitrile); Corynebacterium pseudodiphtheriticum [Li 1992]
- 0.35 mM for Cyanovaleric acid (R312 strain); Brevibacterium sp. [Moreau 1993]
- 0.6 mM for Propionamide (pH 7, 37°C, mixed-type inhibitor); Rhodococcus sp. [Hjort 1990]
- 0.9 mM for n-butyric acid (pH 7.2, 28ºC); Brevibacterium sp. [Kopf 1996]
- 1.3 mM for n-butyric acid (pH 7.6, 25°C, recombinant wild-type enzyme); Pseudonocardia thermophila [Miyanaga 2004]
- 100 mM for Thioacetamide (R312 strain); Brevibacterium sp. [Moreau 1993]
- 110 mM for Thioacetamide (ACV2 mutant); Brevibacterium sp. [Moreau 1993]
- 12 mM for Cyanovaleramide (R312 strain); Brevibacterium sp. [Moreau 1993]
- 14 mM for Butyric acid (+/- 2.7, substrate: methacrylonitrile, mutant alphaQ90N); Rhodococcus sp. [Takarada 2006]
- 14.5 mM for adipamide (ACV2 mutant); Brevibacterium sp. [Moreau 1993]
- 2 mM for N,N-Dimethylacetamide (ACV2 mutant); Brevibacterium sp. [Moreau 1993]
- 2 mM for N,N-Dimethylacetamide (R312 strain); Brevibacterium sp. [Moreau 1993]
- 2.6 mM for Butyric acid (+/- 0.2, substrate: methacrylonitrile, mutant betaR56K); Rhodococcus sp. [Takarada 2006]
- 220 mM for adipic acid (ACV2 mutant); Brevibacterium sp. [Moreau 1993]
- 283 mM for acrylonitrile; Rhodococcus sp. [Wang 2007a]
- 3.8 mM for Adipamic acid (ACV2 mutant); Brevibacterium sp. [Moreau 1993]
- 31 mM for adipamide (R312 strain); Brevibacterium sp. [Moreau 1993]
- 35 mM for adipic acid (R312 strain); Brevibacterium sp. [Moreau 1993]
- 43 mM for Adipamic acid (R312 strain); Brevibacterium sp. [Moreau 1993]
- 5 mM for Cyanovaleric acid (ACV2 mutant); Brevibacterium sp. [Moreau 1993]
- 5.1 mM for Butyric acid (+/- 0.3, substrate: methacrylonitrile, mutant alphaQ90E); Rhodococcus sp. [Takarada 2006]
- 6.2 mM for Butyric acid (+/- 0.9, substrate: methacrylonitrile, wild type); Rhodococcus sp. [Takarada 2006]
- 73 mM for Cyanovaleramide (ACV2 mutant); Brevibacterium sp. [Moreau 1993]
- 8.4 mM for thiocyanate (pH 7, 37°C, competitive inhibitor); Rhodococcus sp. [Hjort 1990]
- 9.9 mM for propionic acid (pH 7.6, 25°C, recombinant wild-type enzyme); Pseudonocardia thermophila [Miyanaga 2004]

IC50:
- 0.003 mM for 7-Chloro-4-nitrobenzo-2-oxa-1,3-diazole (+/- 0.001, NilCo); Comamonas testosteroni [Sari 2007]
- 0.003 mM for KCN (+/- 0.001, NilCo); Comamonas testosteroni [Sari 2007]
- 0.004 mM for 7-Chloro-4-nitrobenzo-2-oxa-1,3-diazole (+/- 0.001, NilFe); Comamonas testosteroni [Sari 2007]
- 0.005 mM for 2-Nitrophenol (+/- 0.001, NilFe); Comamonas testosteroni [Sari 2007]
- 0.005 mM for acrylonitrile (+/- 0.003, NilCo); Comamonas testosteroni [Sari 2007]
- 0.005 mM for KCN (+/- 0.001, NilFe); Comamonas testosteroni [Sari 2007]
- 0.007 mM for tertiary-butyl isonitrile (+/- 0.001, NilCo); Comamonas testosteroni [Sari 2007]
- 0.008 mM for NaNO2 (+/- 0.001, NilCo); Comamonas testosteroni [Sari 2007]
- 0.0086 mM for 4-nitrophenol (pH 7.9, NilCo); Comamonas testosteroni [Sari 2007]
- 0.009 mM for acrylonitrile (+/- 0.002, NilFe); Comamonas testosteroni [Sari 2007]
- 0.01 mM for 3-Nitrophenol (+/- 0.002, NilFe); Comamonas testosteroni [Sari 2007]
- 0.01 mM for 4-nitrophenol (+/- 0.002, NilFe); Comamonas testosteroni [Sari 2007]
- 0.1 mM for tertiary-butyl isonitrile (value above, NilFe); Comamonas testosteroni [Sari 2007]
- 0.3 mM for Butyric acid (+/- 0.1, NilCo); Comamonas testosteroni [Sari 2007]
- 0.4 mM for Butyric acid (+/- 0.1, NilFe); Comamonas testosteroni [Sari 2007]
- 0.5 mM for NaNO2 (value above, NilFe); Comamonas testosteroni [Sari 2007]
- 0.5 mM for Valeric acid (IC50 of 0.5 mM); Brevibacterium sp. [Kopf 1996]
- 12 mM for n-butyric acid (competitive inhibitor. Complete inhibition beyond 40 mM. IC50 of 4 mM at pH 7.2 in Hepes buffer 100 mM, IC50 of 8 mM at pH 7.2 in sodium phosphate buffer 100 mM, IC50 of 0.8 mM at pH 6.2 in sodium phosphate buffer 100 mM, IC50 of 12 mM at pH 8.2 in sodium); Brevibacterium sp. [Kopf 1996]
- 2 mM for hexanoic acid (IC50 of 2 mM); Brevibacterium sp. [Kopf 1996]

KM:
- comparisons of the steady state kinetic parameters of the single subunit variant to the heterotrimeric protein show that the additional subunits impart substrate specificity and catalytic efficiency; Streptomyces rimosus [Nelp 2014]
- enzyme-ligand complex kinetic constants, overview; Pseudonocardia thermophila [Yano 2008]
- recombinant wild-type and mutant enzymes, kinetics analysis, overview; Pseudomonas putida [Brodkin 2011]
- relative binding affinities of water, nitriles, and amides in a nitrile hydratase model, direct competition studies using ion complexes, e.g. five-coordinate iron dithiolate (N,N'-bis-(2'-methyl-2'-mercaptopropyl)-1-thia-4,7-diazacyclononane)iron(III) triflate or [LFe]OTf, detailed overview; Homo sapiens [O'Toole 2009]
- single turnover stopped-flow experiments and multiple turnover experiments with methacrylonitrile suggest a three-step kinetic model that allows for the reversible binding of substrate, the presence of an intermediate, and the formation of product, identification of catalytic Fe3+-nitrile intermediate species, kinetics, detaiiled overview; Rhodococcus equi [Gumataotao 2013]
- the enzymatic in vitro enzyme assay Michaelis-Menten kinetics does not give satisfactory results both for Km and for Vmax as saturation of the enzyme is not reached before the substrate aeroplysinin-1 precipitated at concentrations higher than 36 mM; Aplysina cavernicola [Lipowicz 2013]
- the wild-type enzyme shows significantly lower Km values for aromatic substrates than for aliphatic ones; Pseudonocardia thermophila [Miyanaga 2004]
- thermodynamics; Rhodococcus erythropolis, Pseudonocardia thermophila [Hopmann 2008]
- values for 12 different substrates, affinity increases as the side chain of the substrate becomes longer; Brevibacterium sp. [Bui 1984]
- 0.001 mM for phenylacetonitrile; Agrobacterium tumefaciens [Yamada 1996]
- 0.0079 mM for indole-3-acetonitrile; Agrobacterium tumefaciens [Yamada 1996]
- 0.0079 mM for indole-3-acetonitrile (pH 7.5, temperature not specified in the publication); Agrobacterium tumefaciens [Kobayashi 1995]
- 0.01 mM for phenylacetonitrile (pH 7.5, temperature not specified in the publication); Agrobacterium tumefaciens [Kobayashi 1995]
- 0.02 mM for Benzonitrile (pH 7.6, 25°C, recombinant wild-type enzyme); Pseudonocardia thermophila [Miyanaga 2004]
- 0.025 mM for Benzonitrile (pH 7.6, 25°C, recombinant mutant alphaT109S); Pseudonocardia thermophila [Miyanaga 2004]
- 0.028 mM for Toyocamycin (pH 65, temperature not specified in the publication, recombinant trimeric enzyme); Streptomyces rimosus [Nelp 2014]
- 0.05 mM for Benzonitrile (pH 7.0, 20ºC, L-NHase); Rhodococcus rhodochrous [Wieser 1998]
- 0.079 mM for 4-cyanopyridine (pH 7.6, 25°C, recombinant wild-type enzyme); Pseudonocardia thermophila [Miyanaga 2004]
- 0.11 mM for Benzonitrile (pH 7.6, 25°C, recombinant mutant alphaY114T); Pseudonocardia thermophila [Miyanaga 2004]
- 0.12 mM for 3-Cyanopyridine (pH 7.6, 25°C, recombinant wild-type enzyme); Pseudonocardia thermophila [Miyanaga 2004]
- 0.14 mM for acetamiprid (pH 7.5, 30°C); Sinorhizobium meliloti [Sun 2016b]
- 0.18 mM for (25R)-3beta-hydroxycholest-5-en-27-oate (+/- 0.04, substrate: 2-nitro-5-thiocyanato-benzoic acid, NilFe); Comamonas testosteroni [Sari 2007]
- 0.19 mM for (25R)-3beta-hydroxycholest-5-en-27-oate (+/- 0.06, substrate: 2-nitro-5-thiocyanato-benzoic acid, NilCo); Comamonas testosteroni [Sari 2007]
- 0.21 mM for acrylonitrile; Corynebacterium pseudodiphtheriticum [Li 1992]
- 0.23 mM for Benzonitrile (pH 7.6, 25°C, recombinant mutant betaY68F); Pseudonocardia thermophila [Miyanaga 2004]
- 0.25 mM for 2-nitro-5-thiocyanato-benzoic acid (pH 7.2, 28ºC, recombinant enzyme); Comamonas testosteroni [Stevens 2003]
- 0.28 mM for 4-cyanopyridine (pH 7.0, 20ºC, L-NHase); Rhodococcus rhodochrous [Wieser 1998]
- 0.28 mM for Methacrylonitrile (mutant alphaQ90E, vmax: 280 micromol/min/mg); Rhodococcus sp. [Takarada 2006]
- 0.3 mM for 3-Cyanopyridine (pH 7.0, 20ºC, L-NHase); Rhodococcus rhodochrous [Wieser 1998]
- 0.32 mM for n-valeronitrile (pH 6.7, 0°C, recombinant mutant alphaR170N); Pseudomonas putida [Brodkin 2011]
- 0.38 mM for Propionitrile (+/- 0.1, 10 mM HEPES, pH 7.5, 37°C); Rhodococcus sp. [Okamoto 2007]
- 0.44 mM for Methacrylonitrile (pH 7.0, 20ºC, L-NHase); Rhodococcus rhodochrous [Wieser 1998]
- 0.49 mM for Methacrylonitrile (pH 7.6, 25°C, recombinant wild-type enzyme); Pseudonocardia thermophila [Miyanaga 2004]
- 0.53 mM for acrylonitrile (pH 7.5, 37°C); Mesorhizobium sp. [Feng 2008]
- 0.56 mM for 2-Cyanopyridine (pH 7.0, 20ºC, L-NHase); Rhodococcus rhodochrous [Wieser 1998]
- 0.6 mM for 2-nitro-5-thiocyanato-benzoic acid (pH 7.2, 28ºC, native enzyme); Comamonas testosteroni [Stevens 2003]
- 0.6 mM for 3-Cyanopyridine (mutant L48H, pH 7.4, 30°C); Caldalkalibacillus thermarum [Cheng 2021]
- 0.65 mM for n-butyronitrile (pH 7.0, 20ºC, L-NHase); Rhodococcus rhodochrous [Wieser 1998]
- 0.68 mM for Methacrylonitrile (wild type, vmax: 1200 micromol/min/mg); Rhodococcus sp. [Takarada 2006]
- 0.71 mM for 2-cyanopyrazine (pH 7.0, 20ºC, L-NHase); Rhodococcus rhodochrous [Wieser 1998]
- 0.75 mM for Methacrylonitrile (wild type enzyme, in 50 mM sodium phosphate, pH 7.5, at 22°C); Rhodococcus erythropolis [Yamanaka 2010]
- 0.8 mM for Benzonitrile (pH 7, 37°C); Rhodococcus sp. [Hjort 1990]
- 0.88 mM for acrylonitrile (pH 7, 30°C); Arthrobacter sp. [Asano 1982]
- 1.03 mM for n-butyronitrile (pH 7.0, 20ºC); Pseudomonas chlororaphis [Nagasawa 1987b]
- 1.2 mM for 3-Cyanopyridine (wild-type, pH 7.4, 30°C); Caldalkalibacillus thermarum [Cheng 2021]
- 1.3 mM for Methacrylonitrile (mutant enzyme S113A, in 50 mM sodium phosphate, pH 7.5, at 22°C); Rhodococcus erythropolis [Yamanaka 2010]
- 1.51 mM for Isobutyronitrile (pH 7.0, 20ºC, L-NHase); Rhodococcus rhodochrous [Wieser 1998]
- 1.8 mM for n-valeronitrile (pH 6.7, 0°C, recombinant mutant alphaD164N); Pseudomonas putida [Brodkin 2011]
- 1.85 mM for Isobutyronitrile (pH 7.0, 20ºC, H-NHase); Rhodococcus rhodochrous [Nagasawa 1991, Wieser 1998]
- 1.89 mM for acrylonitrile; Rhodococcus rhodochrous [Yamada 1996]
- 1.89 mM for acrylonitrile (pH 7.0, 20ºC, H-NHase); Rhodococcus rhodochrous [Nagasawa 1991, Wieser 1998]
- 1.89 mM for Propionitrile (pH 7.0, 20ºC, L-NHase); Rhodococcus rhodochrous [Wieser 1998]
- 1.9 mM for Butyronitrile (+/- 0.2, 10 mM HEPES, pH 7.5, 37°C); Rhodococcus sp. [Okamoto 2007]
- 1.9 mM for Methacrylonitrile (mutant betaR56K, vmax: 2.5 micromol/min/mg); Rhodococcus sp. [Takarada 2006]
- 1.9 mM for Propionitrile (pH 7, 30°C); Arthrobacter sp. [Asano 1982]
- 1.92 mM for Propionitrile (pH 7.0, 20ºC, H-NHase); Rhodococcus rhodochrous [Nagasawa 1991, Wieser 1998]
- 10 mM for 2-cyanopyrazine (pH 7.0, 20ºC, H-NHase); Rhodococcus rhodochrous [Wieser 1998]
- 10 mM for Cyanopyrazine (pH 7.0, 20ºC); Rhodococcus rhodochrous [Nagasawa 1991]
- 10 mM for Isobutyronitrile (pH 7, 25ºC); Rhodococcus sp. [Kaakeh 1991]
- 10 mM for n-valeronitrile (pH 6.7, 0°C, recombinant mutant betaH71L); Pseudomonas putida [Brodkin 2011]
- 10.2 mM for 3-Cyanopyridine (soluble NHase, at 50°C); Aeribacillus pallidus [Chiyanzu 2010]
- 10.5 mM for Propionitrile (pH 7, 20ºC); Brevibacterium sp. [Nagasawa 1986]
- 10.8 mM for n-butyronitrile (pH 7, 30°C); Arthrobacter sp. [Asano 1982]
- 10.9 mM for Chloroacetonitrile (pH 7, 30°C); Arthrobacter sp. [Asano 1982]
- 107 mM for acrylonitrile (pH 7.6, 25°C, recombinant mutant alphaT109S); Pseudonocardia thermophila [Miyanaga 2004]
- 1100 mM for 3-Cyanopyridine (pH 65, temperature not specified in the publication, recombinant monomeric alpha enzyme); Streptomyces rimosus [Nelp 2014]

References:
[Asano 1982] Asano, Y.; Fujishiro, K.; Tani, Y.; Yamada, H. Aliphatic nitrile hydratase from Arthrobacter sp. J-1. Purification and characterization (1982), Agric. Biol. Chem., 46, 1165-1174.
[Amarant 1989] Amarant, T.; Vered, Y.; Bohak, Z. Substrates and inhibitors of the nitrile hydratase and amidase of Corynebacterium nitrilophilus (1989), Biotechnol. Appl. Biochem., 11, 49-59.
[Hjort 1990] Hjort, C.M.; Godtfredsen, S.E.; Emborg, C. Isolation and characterization of a nitrile hydratase from Rhodococcus sp. (1990), J. Chem. Technol. Biotechnol., 48, 217-226.
[Bui 1984] Bui, K.; Fradet, H.; Arnaud, A.; Galzy, P. A nitrile hydratase with a wide substrate spectrum produces by a Brevibacterium sp. (1984), J. Gen. Microbiol., 130, 89-93.
[Li 1992] Li, W.Z.; Zhang, Y.Q.; Yang, H.F. Formation and purification of nitrile hydratase from Corynebacterium pseudodiphteritium ZBB-41 (1992), Appl. Biochem. Biotechnol., 36, 171-181.
[Nagasawa 1986] Nagasawa, T.; Ryuno, K.; Yamada, H. Nitrile hydratase of Brevibacterium R312 -Purification and characterization- (1986), Biochem. Biophys. Res. Commun., 139, 1305-1312.
[Kaakeh 1991] Kaakeh, M.R.; Legras, J.L.; Duran, R.; Chion, Ch.K.N.C.K.; Arnaud, A.; Galzy, P. Purification and properties of the nitrile hydratase of a new strain of Rhodococcus sp. (1991), Zentralbl. Mikrobiol., 146, 89-98.
[Moreau 1993] Moreau, J.L.; Azza, S.; Arnaud, A.; Galzy, P. Purification and characterization of nitrile hydratase of a mutant strain of Brevibacterium sp. (1993), J. Basic Microbiol., 33, 323-329.
[Tani 1989] Tani, Y.; Kurihara, M.; Nishise, H. Characterization of nitrile hydratase and amidase, which are responsible for the conversion of dinitriles to mononitriles from Corynebacterium sp. (1989), Agric. Biol. Chem., 53, 3151-3158.
[Nagasawa 1987a] Nagasawa, T.; Yamada, H. Nitrile hydratase is a quinoprotein. A possible new function of pyrroloquinoline: Activation of H2O in an enzymatic hydratation reaction (1987), Biochem. Biophys. Res. Commun., 147, 701-709.
[Nagasawa 1991] Nagasawa, T.; Takeuchi, K.; Yamada, H. Characterization of a new cobalt-containing nitrile hydratase purified from urea-induced cells of Rhodococcus rhodochrous J1 (1991), Eur. J. Biochem., 196, 581-589.
[Nagasawa 1987b] Nagasawa, T.; Nanba, H.; Ryuno, K.; Takeuchi, K.; Yamada, H. Nitrile hydratase of Pseudomonas chlororaphis B23. Purification and characterization (1987), Eur. J. Biochem., 162, 691-698.
[Stevens 2003] Stevens, J.M.; Rao Saroja, N.; Jaouen, M.; Belghazi, M.; Schmitter, J-M.; Mansuy, D.; Artaud, I.; Sari, M-A. Chaperone-assisted expression, purification, and characterization of recombinant nitrile hydratase NI1 from Comamonas testosteroni (2003), Protein Expr. Purif., 29, 70-76.
[Yamada 1996] Yamada, H.; Kobayashi, M. Nitrile hydratase and its application to industrial production of acrylamide (1996), Biosci. Biotechnol. Biochem., 60, 1391-1400.
[Nojiri 1999] Nojiri, M.; Yohda, M.; Odaka, M.; Matsushita, Y.; Tsujimura, M.; Yoshida, T.; Dohmae, N.; Takio, K.; Endo, I. Functional expression of nitrile hydratase in Escherichia coli: requirement of a nitrile hydratase activator and post-translational modification of a ligand cysteine (1999), J. Biochem., 125, 696-704.
[Kopf 1996] Kopf, M-A.; Bonnet, D.; Artaud, I.; Pétré, D.; Mansuy, D. Key role of alkanoic acids on the spectral properties, activity, and active-site stability of iron-containing nitrile hydratase from Brevibacterium R312 (1996), Eur. J. Biochem., 240, 239-244.
[Wieser 1998] Wieser, M.; Takeuchi, K.; Wada, Y.; Yamada, H.; Nagasawa, T. Low-molecular-mass nitrile hydratase from Rhodococcus rhodochrous J1: purification, substrate specificity and comparison with the analogous high-molecular-mass enzyme (1998), FEMS Microbiol. Lett., 169, 17-22.
[Kobayashi 1996] Kobayashi, M.; Fujita, T.; Shimizu, S. Hyperinduction of nitrile hydratase acting on indole-3-acetonitrile in Agrobacterium tumefaciens (1996), Appl. Microbiol. Biotechnol., 45, 176-181.
[Miyanaga 2004] Miyanaga, A.; Fushinobu, S.; Ito, K.; Shoun, H.; Wakagi, T. Mutational and structural analysis of cobalt-containing nitrile hydratase on substrate and metal binding (2004), Eur. J. Biochem., 271, 429-438.
[Takarada 2006] Takarada, H.; Kawano, Y.; Hashimoto, K.; Nakayama, H.; Ueda, S.; Yohda, M.; Kamiya, N.; Dohmae, N.; Maeda, M.; Odaka, M. Mutational study on alphaGln90 of Fe-type nitrile hydratase from Rhodococcus sp. N771 (2006), Biosci. Biotechnol. Biochem., 70, 881-889.
[Song 2007b] Song, L.; Wang, M.; Yang, X.; Qian, S. Purification and characterization of the enantioselective nitrile hydratase from Rhodococcus sp. AJ270 (2007), Biotechnol. J., 2, 717-724.
[Wang 2007a] Wang, C.; Zhang, G.; Xu, X.; Li, C. Inducing expression and reaction characteristic of nitrile hydratase from Rhodococcus sp. SHZ-1 (2007), Chin. J. Chem. Engin., 15, 573-578.
[Sari 2007] Sari, M.A.; Jaouen, M.; Saroja, N.R.; Artaud, I. Influence of cobalt substitution on the activity of iron-type nitrile hydratase: are cobalt type nitrile hydratases regulated by carbon monoxide? (2007), J. Inorg. Biochem., 101, 614-622.
[Yu 2006] Yu, H.; Shi, Y.; Luo, H.; Tian, Z.; Zhu, Y.; Shen, Z. An over expression and high efficient mutation system of a cobalt-containing nitrile hydratase (2006), J. Mol. Catal. B, 43, 80-85.
[Okamoto 2007] Okamoto, S.; Eltis, L.D. Purification and characterization of a novel nitrile hydratase from Rhodococcus sp. RHA1 (2007), Mol. Microbiol., 65, 828-838.
[Kubiak 2008] Kubiak, K.; Nowak, W. Molecular dynamics simulations of the photoactive protein nitrile hydratase (2008), Biophys. J., 94, 3824-3838.
[Yano 2008] Yano, T.; Ozawa, T.; Masuda, H. Structural and functional model systems for analysis of the active center of nitrile hydratase (2008), Chem. Lett., 37, 672-677.
[Hopmann 2008] Hopmann, K.H.; Himo, F. On the role of tyrosine as catalytic base in nitrile hydratase (2008), Eur. J. Inorg. Chem., 2008, 3452-3459.
[O'Toole 2009] O'Toole, M.G.; Bennett, B.; Mashuta, M.S.; Grapperhaus, C.A. Substrate binding preferences and pK(a) determinations of a nitrile hydratase model complex: variable solvent coordination to [(bmmp-TASN)Fe]OTf (2009), Inorg. Chem., 48, 2300-2308.
[Taniguchi 2008] Taniguchi, K.; Murata, K.; Murakami, Y.; Takahashi, S.; Nakamura, T.; Hashimoto, K.; Koshino, H.; Dohmae, N.; Yohda, M.; Hirose, T.; Maeda, M.; Odaka, M. Novel catalytic activity of nitrile hydratase from Rhodococcus sp. N771 (2008), J. Biosci. Bioeng., 106, 174-179.
[Choi 2008] Choi, Y.H.; Uhm, K.; Kim, H. Biochemical characterization of Rhodococcus erythropolis N'4 nitrile hydratase acting on 4-chloro-3-hydroxybutyronitrile (2008), J. Mol. Catal. B, 55, 157-163.
[Feng 2008] Feng, Y.; Chen, P.; Wen, F.; Hsiao, W.; Lee, C. Nitrile hydratase from Mesorhizobium sp. F28 and its potential for nitrile biotransformation (2008), Process Biochem., 43, 1391-1397.
[Sun 2009] Sun, X.; Yy, H.; Shen, Z. Deactivation kinetics of nitrile hydratase in free resting cells (2009), Chin. J. Chem. Engin., 17, 822-828.
[Prasad 2009] Prasad, S.; Raj, J.; Bhalla, T. Purification of a hyperactive nitrile hydratase from resting cells of Rhodococcus rhodochrous PA-34 (2009), Indian J. Microbiol., 49, 237-242.
[Yamanaka 2010] Yamanaka, Y.; Hashimoto, K.; Ohtaki, A.; Noguchi, K.; Yohda, M.; Odaka, M. Kinetic and structural studies on roles of the serine ligand and a strictly conserved tyrosine residue in nitrile hydratase (2010), J. Biol. Inorg. Chem., 15, 655-665.
[Chiyanzu 2010] Chiyanzu, I.; Cowan, D.; Burton, S. Immobilization of Geobacillus pallidus RAPc8 nitrile hydratase (NHase) reduces substrate inhibition and enhances thermostability (2010), J. Mol. Catal. B, 63, 109-115.
[Brodkin 2011] Brodkin, H.R.; Novak, W.R.; Milne, A.C.; DAquino, J.A.; Karabacak, N.M.; Goldberg, I.G.; Agar, J.N.; Payne, M.S.; Petsko, G.A.; Ondrechen, M.J.; Ringe, D. Evidence of the participation of remote residues in the catalytic activity of Co-type nitrile hydratase from Pseudomonas putida (2011), Biochemistry, 50, 4923-4935.
[Kobayashi 1995] Kobayashi, M.; Suzuki, T.; Fujita, T.; Masuda, M.; Shimizu, S. Occurrence of enzymes involved in biosynthesis of indole-3-acetic acid from indole-3-acetonitrile in plant-associated bacteria, Agrobacterium and Rhizobium (1995), Proc. Natl. Acad. Sci. USA, 92, 714-718.
[Miyanaga 2001] Miyanaga, A.; Fushinobu,S.; Ito, K.; Wakagi, T. Crystal structure of cobalt-containing nitrile hydratase (2001), Biochem. Biophys. Res. Commun., 288, 1169-1174.
[Nelp 2014] Nelp, M.T.; Astashkin, A.V.; Breci, L.A.; McCarty, R.M.; Bandarian, V. The alpha subunit of nitrile hydratase is sufficient for catalytic activity and post-translational modification (2014), Biochemistry, 53, 3990-3994.
[Martinez 2014] Martinez, S.; Wu, R.; Sanishvili, R.; Liu, D.; Holz, R. The active site sulfenic acid ligand in nitrile hydratases can function as a nucleophile (2014), J. Am. Chem. Soc., 136, 1186-1189.
[Gumataotao 2013] Gumataotao, N.; Kuhn, M.L.; Hajnas, N.; Holz, R.C. Identification of an active site-bound nitrile hydratase intermediate through single turnover stopped-flow spectroscopy (2013), J. Biol. Chem., 288, 15532-15536.
[Lipowicz 2013] Lipowicz, B.; Hanekop, N.; Schmitt, L.; Proksch, P. An aeroplysinin-1 specific nitrile hydratase isolated from the marine sponge Aplysina cavernicola (2013), Mar. Drugs, 11, 3046-3067.
[Lan 2017] Lan, Y.; Zhang, X.; Liu, Z.; Zhou, L.; Shen, R.; Zhong, X.; Cui, W.; Zhou, Z. Overexpression and characterization of two types of nitrile hydratases from Rhodococcus rhodochrous J1 (2017), PLoS ONE, 12, e0179833 .
[Sun 2016b] Sun, S.; Lu, T.; Yang, W.; Guo, J.; Rui, X.; Mao, S.; Zhou, L.; Dai, Y. Characterization of a versatile nitrile hydratase of the neonicotinoid thiacloprid-degrading bacterium Ensifer meliloti CGMCC 7333 (2016), RSC Adv., 6, 15501-15508 .
[Cheng 2021] Cheng, Z.; Jiang, S.; Zhou, Z. Substrate access tunnel engineering for improving the catalytic activity of a thermophilic nitrile hydratase toward pyridine and pyrazine nitriles (2021), Biochem. Biophys. Res. Commun., 575, 8-13.